Caption: The possible schematic depiction. DBD inhibits RA‐FLS cell proliferation and migration, induces apoptosis, and suppresses cytokine release (TNF‐α, IL‐1β, IL‐6) and NF‐κB pathway activation
Paper: Integration of Bioinformatics, Serum Pharmacochemistry, and Metabolomics to Reveal the Mechanisms of Danggui Buxue Decoction in Anti‐Rheumatoid Arthritis Through Inflammation and NF‐κB Signaling Pathway Regulation. Lianyun Du, et al. Immun Inflamm Dis. 2025 Sep;13(9). PMC12439196, F12
Pathway figure: Possible schematic depiction
